Organism: Serratia proteamaculans 568
Source: RegPrecise 3
Regulator type: RNA regulatory element
Size: 1 genes in 1 operons
Method: comparative genomics reconstruction; positions are relative to the first gene's start codon

Regulated operons:
- ribB. Element: CGGTATCTGCCGGGT... at -112 (score 118.2). Genes: ribB (Spro_4286): 3,4-dihydroxy-2-butanone 4-phosphate synthase.

Regulon: FMN regulon
Biological process: Riboflavin biosynthesis
Effector: Flavin mononucleotide
Regulator family: RF00050
Regulog: FMN - Enterobacteriales
